Organism: Photorhabdus laumondii subsp. laumondii (strain DSM 15139 / CIP 105565 / TT01) (Photorhabdus luminescens subsp. laumondii)

Sub-pathway: L-seryl-tRNA(Sec) from L-serine and tRNA(Sec)
Step 1 of 1: Serine--tRNA ligase, gene serS (plu1604), UniProt Q7N6E7, EC 6.1.1.11
  tRNA(Ser) + L-serine + ATP = L-seryl-tRNA(Ser) + AMP + diphosphate + H(+) [RHEA:12292]
  tRNA(Sec) + L-serine + ATP = L-seryl-tRNA(Sec) + AMP + diphosphate + H(+) [RHEA:42580]
  Location: Cytoplasm
  Function: Catalyzes the attachment of serine to tRNA(Ser). Is also able to aminoacylate tRNA(Sec) with serine, to form the misacylated tRNA L-seryl-tRNA(Sec), which will be further converted into selenocysteinyl-tRNA(Sec).
  Evidence for the pathway: by sequence model

Sub-pathway: selenocysteinyl-tRNA(Sec) from L-seryl-tRNA(Sec) (bacterial route)
Step 1 of 1: L-seryl-tRNA(Sec) selenium transferase, gene selA (plu4897), UniProt Q7MY02, EC 2.9.1.1
  L-seryl-tRNA(Sec) + selenophosphate + H(+) = L-selenocysteinyl-tRNA(Sec) + phosphate [RHEA:22728]
  Cofactors: pyridoxal 5'-phosphate
  Location: Cytoplasm
  Function: Converts seryl-tRNA(Sec) to selenocysteinyl-tRNA(Sec) required for selenoprotein biosynthesis.
  Evidence for the pathway: by sequence model

Pathway: selenocysteinyl-tRNA(Sec) biosynthesis (aminoacyl-trna biosynthesis) in Photorhabdus laumondii subsp. laumondii (strain DSM 15139 / CIP 105565 / TT01) (Photorhabdus luminescens subsp. laumondii).
